Organism: Pediococcus pentosaceus (strain ATCC 25745 / CCUG 21536 / LMG 10740 / 183-1w)

Sub-pathway: carbamoyl phosphate from L-arginine
Step 1 of 2: Arginine deiminase, gene arcA (PEPE_1629), UniProt Q03DS2, EC 3.5.3.6
  L-arginine + H2O = L-citrulline + NH4(+) [RHEA:19597]
  Location: Cytoplasm
  Evidence for the pathway: by sequence model
Step 2 of 2: Ornithine carbamoyltransferase, gene arcB (PEPE_1631), UniProt Q03DS0, EC 2.1.3.3
  carbamoyl phosphate + L-ornithine = L-citrulline + phosphate + H(+) [RHEA:19513]
  Location: Cytoplasm
  Evidence for the pathway: by sequence model

Pathway: L-arginine degradation via ADI pathway (amino-acid degradation) in Pediococcus pentosaceus (strain ATCC 25745 / CCUG 21536 / LMG 10740 / 183-1w).
